36-isoLD1 (cpd36494) in ModelSEED biochemistry

formula C67H111N4O39R, charge -2; SMILES *C(=O)N[C@@H](CO[C@@H]1O[C@H](CO)[C@@H](O[C@@H]2O[C@H](CO)[C@H](O)[C@H](O[C@@H]3O[C@H](CO[C@]4(C(=O)[O-])C[C@H](O)[C@@H](NC(C)=O)[C@H]([C@H](O)[C@H](O)CO)O4)[C@@H](O)[C@H](O[C@@H]4O[C@H](CO)[C@H](O)[C@H](O[C@]5(C(=O)[O-])C[C@H](O)[C@@H](NC(C)=O)[C@H]([C@H](O)[C@H](O)CO)O5)[C@H]4O)[C@H]3NC(C)=O)[C@H]2O)[C@H](O)[C@H]1O)[C@H](O)/C=C/CCCCCCCCCCCCC

Synonyms: N-acetyl-alpha-neuraminosyl-(2->3)-beta-D-galactosyl-(1->3)-[N-acetyl-alpha-neuraminosyl-(2->6)]-N-acetyl-beta-D-glucosaminyl-(1->3)-beta-D-galactosyl-(1->4)-beta-D-glucosyl-(1<->1')-N-acyl-sphing-4-enine; a ganglioside 3',6'-isoLD1; alpha-Neup5Ac-(2->3)-beta-D-Galp-(1->3)-[alpha-Neup5Ac-(2->6)]-beta-D-GlcpNAc-(1->3)-beta-D-Galp-(1->4)-beta-D-Glcp-(1<->1')-Cer(2-); an alpha-neuraminyl-(2,3)-beta-D-galactosyl-(1,3)-[alpha-neuraminyl-(2->6)-N-acetyl-beta-D-glucosaminyl-(1,3)]-beta-D-galactosyl-(1,4)-beta-D-glucosyl-(1<->1)-ceramide; an alpha-neuraminyl-(2->3)-[beta-D-galactosyl-(1->3)-[alpha-neuraminyl-(2->6)-N-acetyl-beta-D-glucosaminyl-(1->3)]-beta-D-galactosyl-(1->4)-beta-D-glucosyl-(1<->1)ceramide; disialyl Lc4Cer(2-)

MetaCyc 36-isoLD1; ChEBI 88079

Formed in:
- CMP-N-acetylneuraminate + sLc4Cer <=> CMP + H+ + 36-isoLD1 (rxn45399)
Consumed in:
- GDP-beta-L-fucose + 36-isoLD1 <=> GDP + H+ + N-acetyl-alpha-neuraminosyl-(2->3)-beta-D-galactosyl-(1->3)-alpha-L-fucosyl-(1->4)-[N-acetyl-alpha-neuraminosyl-(2->6)-N-acetyl-beta-D-glucosaminyl-(1->3)]-beta-D-galactosyl-(1->4)-beta-D-glucosyl-(1<->1')-N-acyl-sphing-4-enine (rxn52527)